Pde2a
Organism: Mus musculus
Protein name: cGMP-dependent 3',5'-cyclic phosphodiesterase

Ligands in cell-cell communication lists:
Cyclic GMP: listed by MEBOCOST; metabolite enzyme